Automatic matches of the figure's words to Homo sapiens gene names (unchecked): LHB, CGA

Caption: Steroid hormone biosynthetic pathways in ovary. In the ovarian theca cells androgen formation is stimulated by LH via the steroidogenic pathway. Androgen biosynthesis following stimulation by LH is modulated by cytochrome P450c17, which possesses both 17-hydroxylase and 17,20-lyase activities in theca cells. Androstenedione formed in theca cells is also taken up by granulosa cells, where it can contribute to the formation of estrogens. Androstenodione in theca cells is converted to testosterone, which leads to hyperandrogenism. Insulin also stimulates androgen production by theca cells. LH, luteinizing hormone.
Paper: Association of polycystic ovary syndrome with metabolic syndrome and gestational diabetes: Aggravated complication of pregnancy. Kui Yao, et al. Exp Ther Med. 2017 Aug;14(2):1271-1276. PMC5526116, F1
Pathway figure: Steroid hormone biosynthetic pathways in ovary
